A biosynthetic gene cluster
Organism: Nostoc sp. CCAP 1453/38 (NCBI taxon 1570104)
Biosynthetic class: other
Locus: KP143720.1
Annotation: completeness unknown, quality questionable.

Genes, in cluster order
AKL71632.1 (287 aa, - strand): putative hydrolase. predicted role: biosynthetic, additional; domains PF00561, Abhydrolase_6
nocA (AKL71633.1; 214 aa, - strand): Methylthioribulose-1-phosphate dehydratase (MtnB)
nocB (AKL71634.1; 185 aa, - strand): Acireductone dioxygenase
AKL71635.1 (289 aa, - strand): putative hydrolase. predicted role: biosynthetic, additional; domains PF00561, Abhydrolase_6
nocC (AKL71636.1; 550 aa, - strand): putative acyl-CoA dehydrogenase. predicted role: biosynthetic, additional; domains Acyl-CoA_dh_N, Acyl-CoA_dh_M, Acyl-CoA_dh_1
nocD (AKL71637.1; 231 aa, - strand): methyltransferase
nocE (AKL71638.1; 486 aa, - strand): N-monooxygenase. predicted role: biosynthetic, additional; domains FMO-like, Pyr_redox_2
nocF (AKL71639.1; 872 aa, - strand): aminotransferase. predicted role: biosynthetic, additional; domain order Aminotran_3
nocG (AKL71640.1; 347 aa, - strand): Ketosynthase. predicted role: biosynthetic, additional
nocH (AKL71641.1; 696 aa, - strand): Fatty-acyl AMP ligase. predicted role: biosynthetic; domain order CAL_domain - ACP
nocI (AKL71642.1; 373 aa, - strand): Acyl-ACP dehydrogenase. predicted role: biosynthetic, additional
nocJ (AKL71643.1; 344 aa, - strand): Rieske oxygenase
nocK (AKL71644.1; 376 aa, - strand): SAM methyltransferase
nocL (AKL71645.1; 634 aa, + strand): NocL. predicted role: biosynthetic, additional; domain order CAL_domain
nocM (AKL71646.1; 65 aa, + strand): NocM. predicted role: biosynthetic, additional; domain order ACP
nocN (AKL71647.1; 468 aa, + strand): NocN
nocO (AKL71648.1; 442 aa, + strand): NocO
nocP (AKL71649.1; 1330 aa, + strand): NocP. predicted role: biosynthetic; domain order PKS_KS(Hybrid-KS) - PKS_AT - PKS_DH2 - PKS_PP
nocQ (AKL71650.1; 2324 aa, + strand): NocQ. predicted role: biosynthetic; domain order Condensation_LCL - CAL_domain - PKS_KR - PCP - Thioesterase
nocR (AKL71651.1; 426 aa, + strand): NocR
nocS (AKL71652.1; 1070 aa, + strand): NocS
nocT (AKL71653.1; 597 aa, + strand): NocT

References: PMID 28253280, doi:10.1371/journal.pone.0172850, doi:10.1021/acschembio.2c00464, PMID 37333819, doi:10.3389/fonc.2019.00224, doi:10.1002/anie.202015105

This cluster makes Nocuolin A (MIBiG BGC0001703).

Compounds
Nocuolin A: C16H30N2O3, 298.2256 Da; SMILES CCCCCC1=NN(C(=O)CCO)OC(CCCCC)C1; bioactivity: antiproliferative, cytotoxic, antibacterial, antifungal; structure evidence: NMR [doi:10.1371/journal.pone.0172850]; Mass spectrometry [doi:10.1021/acschembio.2c00464]; NMR [PMID 37333819, doi:10.3389/fonc.2019.00224]; NMR [doi:10.1002/anie.202015105]; database ids npatlas:NPA027423